Organism: Arabidopsis thaliana
Source: AraCyc PMN 17

Reactions in order:
1. an acetoacetyl-[acp] + NADPH + H+ => a (3R)-3-hydroxybutanoyl-[acp] + NADP+ (EC 1.1.1.100)
   enzyme: acetoacetyl-[acyl-carrier-protein]:NADPH+ oxidoreductase, encoded by AT1G24360.1
2. a (3R)-3-hydroxybutanoyl-[acp] => H2O + a (2E)-but-2-enoyl-[acp] (EC 4.2.1.59)
   enzyme: 3-hydroxyacyl-[acyl-carrier-protein] dehydratase, encoded by AT2G22230
3. a (2E)-but-2-enoyl-[acp] + NADH + H+ => a butanoyl-[acp] + NAD+ (EC 1.3.1.9)
   no enzyme is linked to this step in the database
4. a butanoyl-[acp] + a malonyl-[acp] + H+ => a 3-oxohexanoyl-[acp] + CO2 + a soluble [acyl-carrier protein] (EC 2.3.1.179, 2.3.1.41)
   enzyme: butyryl-[acp]:malonyl-[acyl-carrier protein] C-acyltransferase (decarboxylating), encoded by AT5G46290.3
5. a 3-oxohexanoyl-[acp] + NADPH + H+ => a (3R)-3-hydroxyhexanoyl-[acp] + NADP+ (EC 1.1.1.100)
   enzyme: (R)-3-hydroxyhexanoyl-[acyl-carrier-protein]:NADP+ oxidoreductase, encoded by AT1G24360.1
6. a (3R)-3-hydroxyhexanoyl-[acp] => a (2E)-hex-2-enoyl-[acp] + H2O (EC 4.2.1.59)
   no enzyme is linked to this step in the database
7. a (2E)-hex-2-enoyl-[acp] + NADH + H+ => a hexanoyl-[acp] + NAD+ (EC 1.3.1.9)
   no enzyme is linked to this step in the database
8. a hexanoyl-[acp] + a malonyl-[acp] + H+ => a 3-oxooctanoyl-[acp] + CO2 + a soluble [acyl-carrier protein] (EC 2.3.1.179, 2.3.1.41)
   enzyme: hexanoyl-[acp]:malonyl-[acyl-carrier protein] C-acyltransferase (decarboxylating), encoded by AT5G46290.3
9. a 3-oxooctanoyl-[acp] + NADPH + H+ => a (3R)-3-hydroxyoctanoyl-[acp] + NADP+ (EC 1.1.1.100)
   enzyme: (R)-3-hydroxyoctanoyl-[acyl-carrier-protein]:NADP+ oxidoreductase, encoded by AT1G24360.1
10. a (3R)-3-hydroxyoctanoyl-[acp] => a (2E)-oct-2-enoyl-[acp] + H2O (EC 4.2.1.59)
   no enzyme is linked to this step in the database
11. a (2E)-oct-2-enoyl-[acp] + NADH + H+ => an octanoyl-[acp] + NAD+ (EC 1.3.1.9)
   no enzyme is linked to this step in the database
12. an octanoyl-[acp] + a malonyl-[acp] + H+ => a 3-oxodecanoyl-[acp] + CO2 + a soluble [acyl-carrier protein] (EC 2.3.1.179, 2.3.1.41)
   enzyme: octanoyl-[acp]:malonyl-[acyl-carrier protein] C-acyltransferase (decarboxylating), encoded by AT5G46290.3
13. a 3-oxodecanoyl-[acp] + NADPH + H+ => a (3R)-3-hydroxydecanoyl-[acp] + NADP+ (EC 1.1.1.100)
   enzyme: (R)-3-hydroxydecanoyl-[acyl-carrier-protein]:NADP+ oxidoreductase, encoded by AT1G24360.1
14. a (3R)-3-hydroxydecanoyl-[acp] => a (2E)-dec-2-enoyl-[acp] + H2O (EC 4.2.1.59)
   no enzyme is linked to this step in the database
15. a (2E)-dec-2-enoyl-[acp] + NADH + H+ => a decanoyl-[acp] + NAD+ (EC 1.3.1.9)
   no enzyme is linked to this step in the database
16. a decanoyl-[acp] + a malonyl-[acp] + H+ => a 3-oxododecanoyl-[acp] + CO2 + a soluble [acyl-carrier protein] (EC 2.3.1.179, 2.3.1.41)
   enzyme: decanoyl-[acp]:malonyl-[acyl-carrier protein] C-acyltransferase (decarboxylating), encoded by AT5G46290.3
17. a 3-oxododecanoyl-[acp] + NADPH + H+ => a (3R)-3-hydroxydodecanoyl-[acp] + NADP+ (EC 1.1.1.100)
   enzyme: (R)-3-hydroxydodecanoyl-[acyl-carrier-protein]:NADP+ oxidoreductase, encoded by AT1G24360.1
18. a (3R)-3-hydroxydodecanoyl-[acp] => a (2E)-dodec-2-enoyl-[acp] + H2O (EC 4.2.1.59)
   no enzyme is linked to this step in the database
19. a (2E)-dodec-2-enoyl-[acp] + NADH + H+ => a dodecanoyl-[acp] + NAD+ (EC 1.3.1.9)
   no enzyme is linked to this step in the database
20. a dodecanoyl-[acp] + a malonyl-[acp] + H+ => a 3-oxotetradecanoyl-[acp] + CO2 + a soluble [acyl-carrier protein] (EC 2.3.1.41, 2.3.1.179)
   enzyme: a dodecanoyl-[acp]:malonyl-[acyl-carrier protein] C-acyltransferase (decarboxylating), encoded by AT5G46290.3
21. a 3-oxotetradecanoyl-[acp] + NADPH + H+ => a (3R)-3-hydroxytetradecanoyl-[acp] + NADP+ (EC 1.1.1.100)
   enzyme: (R)-3-hydroxymyristoyl-[acyl-carrier-protein]:NADP+ oxidoreductase, encoded by AT1G24360.1
22. a (3R)-3-hydroxytetradecanoyl-[acp] => a (2E)-tetradec-2-enoyl-[acp] + H2O (EC 4.2.1.59)
   no enzyme is linked to this step in the database
23. a (2E)-tetradec-2-enoyl-[acp] + NADH + H+ => a myristoyl-[acp] + NAD+ (EC 1.3.1.9)
   no enzyme is linked to this step in the database
24. a myristoyl-[acp] + a malonyl-[acp] + H+ => a 3-oxohexadecanoyl-[acp] + CO2 + a soluble [acyl-carrier protein] (EC 2.3.1.179, 2.3.1.41)
   enzyme: myristoyl-[acyl-carrier protein]:malonyl-[acyl-carrier protein] C-acyltransferase (decarboxylating), encoded by AT5G46290.3
25. a 3-oxohexadecanoyl-[acp] + NADPH + H+ => a (3R)-3-hydroxyhexadecanoyl-[acp] + NADP+ (EC 1.1.1.100)
   enzyme: (R)-3-hydroxypalmitoyl-[acyl-carrier-protein]:NADP+ oxidoreductase, encoded by AT1G24360.1
26. a (3R)-3-hydroxyhexadecanoyl-[acp] => H2O + a (2E)-hexadec-2-enoyl-[acp] (EC 4.2.1.59)
   no enzyme is linked to this step in the database
27. a (2E)-hexadec-2-enoyl-[acp] + NADH + H+ => a palmitoyl-[acp] + NAD+ (EC 1.3.1.9)
   no enzyme is linked to this step in the database
28. a palmitoyl-[acp] + H2O => palmitate + a soluble [acyl-carrier protein] + H+ (EC 3.1.2.14)
   enzyme: oleoyl-[acyl-carrier-protein] hydrolase, encoded by AT1G66550
   enzyme: acyl-lipid thioesterase, encoded by AT1G35290
29. palmitate + coenzyme A + ATP => palmitoyl-CoA + pyrophosphate + AMP (EC 6.2.1.3)
   enzyme: long-chain-fatty-acid-CoA ligase, encoded by AT5G27600, AT3G05970, AT4G11030, AT1G77590, AT2G04350, AT4G23850, AT2G47240, AT1G64400
   enzyme: long-chain-fatty-acid--CoA ligase, encoded by AT2G47245, AT1G20560
   enzyme: long-chain-fatty-acid-CoA ligase, encoded by AT1G49430; evidence: PMID 0012177484, 14973169. Note: The Arabidopsis genome contains nine functional genes encoding long-chain acyl-CoA synthetase - LACS1, LACS2, LACS3, LACS4, LACS5, LACS6, LACS7, LACS8 and LACS9 [PMID 12177484]. Genetic and biochemical evidence have sorted the physiological roles of some of them. LACS2 is required for cutin biosynthesis. LACS2 was shown to activate the cutin monomer 16-hydroxypalmitate [PMID 14973169]. The resulted 16-hydroxypalmitoyl-CoA is a substrate for the second hydroxylation to yield another cutin monomer, 10,16-dihydroxypalmitate. The LACS2 mutant shows defects in the cutin layer. Mutant plants have reduced leaf size, reduced seed production, and lower rates of seed germination and seedling growth.
30. a dodecanoyl-[acp] + H2O => a soluble [acyl-carrier protein] + dodecanoate + H+ (EC 3.1.2.21)
   no enzyme is linked to this step in the database
   follows step 19
31. dodecanoate + coenzyme A + ATP => dodecanoyl-CoA + pyrophosphate + AMP (EC 6.2.1.2, 6.2.1.3)
   no enzyme is linked to this step in the database

Genes (32): AT1G24360, AT2G22230, KASI, WRKY67, AT1G35290, LACS7, LACS6, AT2G47245, LACS2, AT4G11030, LACS9, AAE1, LACS8, LACS4, LACS1, LACS3, FAB1, AT1G63380, AT3G55310, AT3G46170, AT3G55290, AT1G10310, AT2G17845, AT1G62610, MOD1, AT5G64250, AT5G10160, AAE13, ACOS5, AAE11, AAE7, AT3G06460

Pathway name: palmitate biosynthesis II (type II fatty acid synthase)

Identifier: PWY-5971
Pathway class: Palmitate Biosynthesis
Part of: superpathway of fatty acid biosynthesis II (plant)
Linked pathways: a palmitoyl-[acp] -> cutin biosynthesis -> stearate biosynthesis II (bacteria and plants); an octanoyl-[acp] -> lipoate biosynthesis and incorporation I; an acetoacetyl-[acp] -> fatty acid biosynthesis initiation (type II)
References: PMID 11094259, 10446384, 15952903, 17112527, 14973169

Summary:
Supporting evidence for this pathway in Arabidopsis thaliana col: This pathway is on the list of Common Viridiplantae Pathways (CVP) generated for the COMET project, which includes pathways that are thought to be present in all or most Viridiplantae species including algae. All UPP pathways are automatically imported into databases regardless of Pathologic predictions. Summary from MetaCyc: General Background Fatty acids are key building blocks for the phospholipid components of cell membranes. They are also determinants of intracellular communication in the form of lipid second messengers [PMID 11094259] and protein modification, where fatty acyl moieties of proteins modify their location and function [PMID 10446384]. Palmitate is one of the most common saturated fatty acids found in animals and plants. It was discovered by Edmond Fremy in 1840 in saponified palm oil, of which it is a major component, and hence its name. Palmitate is synthesized by stepwise condensation of C2 units to a growing acyl chain. Each elongation cycle results in the addition of two carbons to the acyl chain, and consists of four separate reactions. The first step is the condensation of a C2 unit with the nascent [acp]-bound acyl, forming a a 3-oxoacyl-[acp] and releasing CO2. This step is followed by reduction to a (3R)-3-hydroxyacyl-[acyl-carrier protein], dehydration to a trans-2-enoyl-[acyl-carrier protein], and a final reduction to form the elongated fatty acid-[acp]. This chain of event repeats itself several times, until the final product, a palmitoyl-[acp], is formed. There are two basic types of fatty acid biosynthesis systems, named type I and type II. The type I system is found in animals and lower eukaryotes. The mammalian system consists of a single gene product that contains all of the reaction centers required to produce a fatty acid (see fatty acid synthase from Homo sapiens), while the system of lower eukaryotes (such as yeast) consists of two genes, whose polypeptide products combine to form a multifunctional complex (see fatty acid synthase from Saccharomyces cerevisiae). The pathway catalyzed by the type I systems is available at palmitate biosynthesis (cytoplasm). Type II systems are found in bacteria, plants [PMID 15952903], parasites of the Apicomplexa phylum [PMID 17112527] and mitochondria [PMID 12882974, 12654921]. The reactions in these systems are catalyzed by a series of individual soluble proteins that are each encoded by a discrete gene, and the pathway intermediates are transferred between the enzymes as thioesters of a soluble [acyl-carrier protein]. Unlike the type I system that accepts malonyl-CoA as the source of the two-carbon units, the type II systems accept only a malonyl-[acp]. The final product of the pathway is palmitoyl group bound to the acyl-carrier protein. It is released from the [acp] moiety and converted to a free acid or a CoA-derivative. In plant systems palmitoyl-[acp] is often extended to form stearoyl-[acp] (see stearate biosynthesis II (bacteria and plants)). Thus, in most plants the primary products of fatty acid biosynthesis are both palmitoyl-[acp] (16:0-ACP) and stearoyl-[acp] (18:0-ACP). In addition, the enzyme stearoyl-[acp] 9-desaturase, which is ubiquitous in plants, introduces the first double bond in stearoyl-[acp] (while still bound to ACP), producing oleoyl-acp. The palmitate and oleate products can either be utilized within the plastid for lipid assembly and further desaturation, or exported to allow further desaturation in the endoplasmic reticulum, as well as incorporation into lipids. The fatty acids that are exported out of the chloroplast are first cleaved from ACP by thioesterases, followed by activation to fatty acyl-CoAs by an outer envelope AT1G77590 activity. Once activated to acyl-CoAs, they are exported to the endoplasmic reticulum [PMID 14973169].
